alpha-D-Glucuronoside (cpd03806) in ModelSEED biochemistry

formula C6H8O7R, charge -1, mass 193.0; SMILES *O[C@H]1O[C@H](C(=O)[O-])[C@@H](O)[C@H](O)[C@H]1O

KEGG C06370

Consumed in:
- H2O + alpha-D-Glucuronoside <=> Alcohol + Glucuronate (rxn01078, EC 3.2.1.139)
- H2O + alpha-D-Glucuronoside <=> Alcohol + beta-D-Glucuronic acid (rxn15211, EC 3.2.1.139)